Escherichia coli K-12 MG1655: enzymatic reactions outside pathways, EC 5.99

Source: EcoCyc

Reactions:
- a DNA segment <=> a DNA segment in reverse orientation (EC 5.99.1; RXN0-5100)
   enzyme: recombinase, encoded by pinE (b1158); evidence: experimental, PMID 3891522, 6310572
